CCL13: pathway-derived functional interactions
Reactome functional interaction network. Organism: Homo sapiens.

CCL13 is functionally linked, without direction, to [same complex, shared input] CCR2, CCR3, GNAI1, GNAI2, GNAI3, GNAT3, GNB1, GNG2.
CCL13 is inhibited by (-) [inhibition] GPSM1, GPSM3.